Reactions and enzymes of one metabolic pathway
1. Nalpha-acetyl-L-cysteine + H2O = L-cysteine + acetate
   enzyme:  (EC 3.5.1); N-acyl-aliphatic-L-amino acid amidohydrolase (EC 3.5.1.14) [Homo sapiens ACY1, PM20D1; Mus musculus Acy1, Pm20d1]; aspartoacylase (EC 3.5.1.15) [Homo sapiens ASPA; Mus musculus Aspa]; acetylornithine deacetylase (EC 3.5.1.16) [Escherichia coli K-12 argE; Arabidopsis thaliana At4g17830]; hippurate hydrolase (EC 3.5.1.32)
   note: natural substrates
   ids: MetaCyc RXN-22642; SABIO-RK 8155; BRENDA BS116183
2. L-cysteine + fumarate = S-(2-succinyl)-L-cysteine
   enzyme: no enzyme assigned
   note: natural substrates
   ids: MetaCyc RXN-22606
3. S-(2-succinyl)-L-cysteine + acetyl-CoA = N-acetyl-S-(2-succinyl)-L-cysteine + coenzyme A + H+
   enzyme:  (EC 2.3.1.M101)
   note: natural substrates
   ids: MetaCyc RXN8J2-151
4. N-acetyl-S-(2-succinyl)-L-cysteine + dioxygen + NADH + H+ = oxaloacetate + N-acetyl-L-cysteine + NAD+ + H2O
   enzyme:  (EC 1.14.13.M85)
   note: natural substrates
   ids: MetaCyc RXN8J2-152
Gene names in square brackets are Swiss-Prot proteins with that EC number.

Pathway: S-(2-succinyl)-L-cysteine degradation (MetaCyc pathway; reactions matched in BKMS-react)